Pathway: hydrogen sulfide biosynthesis
Organism: Cellvibrio japonicus (strain Ueda107) (Pseudomonas fluorescens subsp. cellulosa)

Class: Sulfur metabolism

Sub-pathway: sulfite from sulfate
Step 1 of 3: Sulfate adenylyltransferase subunit 1, gene cysN (CJA_2121), UniProt B3PII1, EC 2.7.7.4
  sulfate + ATP + H(+) = adenosine 5'-phosphosulfate + diphosphate [RHEA:18133]
  Evidence for the pathway: by sequence model
